SynGO synapse annotation of SRGAP2C
Organism: Homo sapiens
Type: Gene Ontology causal activity model
Rationale: Figure 1: SRGAP2A and the emergence of the human-specific paralogs SRGAP2B and SRGAP2C. Authors analyzed the ability of human-SRGAP2B and -SRGAP2C to regulate excitatory synaptic density and maturation in mice by quantifying spine density and spine head size of apical oblique dendrites at juvenile (P21 - Fig. 3) and adult (>P65 - Fig. 4) stages of layer 2/3 cortical pyramidal neurons. Figure 3c, 4b: expression of SRGAP2C induced an increase in dendritic spine density at P21 and P65. Figure 3d, 4c: expression of SRGAP2C induced a decrease in dendritic spine head size at P21 but no significant differences at P65.. Experimental description: From M&M: "Cortical neurons were ex utero electroporated (EUE) by injecting endotoxin-free DNA (500 ng/ul for cell filler and 750 ng/ul for each fusion protein construct) into the lateral ventricle of E15.5 mouse embryos and ..." "Plasmids for expression of SRGAP2A-RFP, SRGAP2C-RFP, SRGAP2B-RFP, F-BARΔ49 -RFP, 5R-RFP, F-BARx-RFP, and myristoylated-Venus (mVenus), were as previously described" (PMID: 22559944).
Gene products: SRGAP2C

Annotated activities:
1. activity of SRGAP2C [PMID 31822692]
   part of: regulation of synapse assembly (occurs in glutamatergic synapse (part of cerebral cortex)) [PMID 31822692]